OptFlux repository model iMF721: Pyruvate metabolism
Organism: an organism that the file does not name
9 reactions and 12 genes.
The model file names no subsystems; reactions are grouped by the subsystem or pathway that their identifiers have in BiGG, VMH, KEGG or MetaCyc, so a group may be only a fragment of its pathway.

1. Oxaloacetate carboxy-lyase, EC 4.1.1.3
   Oxaloacetate + H+ => CO2 + Pyruvate  (cytosol)
   Genes: PSHAa0540 and PSHAa0539 and PSHAa0538

2. (S)-Malate:NADP+ oxidoreductase(oxaloacetate-decarboxylating), EC 1.1.1.39
   NAD + L-Malate <=> NADH + CO2 + Pyruvate  (cytosol)
   Genes: PSHAa1565

3. ATP:pyruvate,water phosphotransferase, EC 2.7.9.2
   H2O + ATP + Pyruvate => Phosphate + AMP + Phosphoenolpyruvate + H+  (cytosol)
   Genes: PSHAb0557

4. Orthophosphate:oxaloacetate carboxyl-lyase (phosphorylating), EC 4.1.1.31
   Phosphate + Oxaloacetate + 2 H+ <=> H2O + CO2 + Phosphoenolpyruvate  (cytosol)
   Genes: PSHAb0314

5. L-Malate glyoxylate-lyase (CoA-acetylating), EC 4.1.3.2
   CoA + H+ + L-Malate <=> H2O + Acetyl-CoA + Glyoxalate  (cytosol)
   Genes: PSHAb0061

6. (S)-Malate:NADP+ oxidoreductase(oxaloacetate-decarboxylating), EC 1.1.1.39
   NADP + L-Malate => NADPH + CO2 + Pyruvate  (cytosol)
   Genes: PSHAa2725

7. Pyruvaldehyde:NAD+ oxidoreductase, EC 1.2.1.22, 1.2.1.23, 1.2.1.3
   H2O + NAD + 2-Oxopropanal => NADH + Pyruvate + 2 H+  (cytosol)
   Genes: GapFill

8. (R)-S-Lactoylglutathione methylglyoxal-lyase (isomerizing), EC 4.4.1.5
   GSH + 2-Oxopropanal <=> (R)-S-Lactoylglutathione  (cytosol)
   Genes: (PSHAa1091) or (PSHAa1601)

9. S-(2-Hydroxyacyl)glutathione hydrolase, EC 3.1.2.6
   H2O + (R)-S-Lactoylglutathione => GSH + H+ + D-Lactate  (cytosol)
   Genes: PSHAa1966